3,2-trans-enoyl-CoA isomerase (peroxisomal) (EC 5.3.3.8): catalytic mechanism

Delta3-delta2-enoyl CoA isomerase (enoyl-CoA isomerase) is a peroxisomal enzyme from the yeast Saccharomyces cerevisiae. It catalyses the conversion of 3-cis-enoyl-CoA or 3-trans-enoyl-CoA into 2-trans-enoyl-CoA. This is involved in an auxiliary pathway of fatty acid degradation, and the product is subsequently metabolised further by other enzymes of the pathway. A yeast strain without the isomerase gene is unable to grow on unsaturated fatty acids, suggesting that this is the only enoyl-CoA isomerase in yeast. Enoyl-CoA isomerases use fatty acyl substrates with side-chains ranging from C6 to C16. The reaction used as example uses a C12 compund as substrate
Reference protein: 3,2-trans-enoyl-CoA isomerase, ECI1 (Q05871) of Saccharomyces cerevisiae (strain ATCC 204508 / S288c) (Baker's yeast)
Reaction: cis-dodec-3-enoyl-CoA(4-) (CHEBI:58543) => trans-dodec-2-enoyl-CoA(4-) (CHEBI:57330)

Mechanism proposal 1 (rating 3 of 3): This reaction proceeds via an E1cb mechanism in which Glu158 deprotonates the C2 atom of the substrate, forming the conjugate base. The thioester oxygen atom holds the negative charge, and is stabilised by the presence of an oxyanion hole formed by the amide groups of Ala 70 and Leu 126. As the carbonyl is reformed, the C4 atom of the product is protonated by Glu158.
Step 1. Glu158A deprotonates the substrate with concomitant tautomerisation to the enolate form, which is stabilised by an oxyanion hole composed of the main chain amides of Leu126A and Ala70A
Step 2. The oxyanion intermediate tautomerises to give product with the help of a proton donated by Glu158A.
Chemical components: assisted tautomerisation (not keto-enol), proton transfer, assisted keto-enol tautomerisation
References: The crystal structure of Δ3-Δ2-enoyl-CoA isomerase (PMID:11399063); Structures of yeast peroxisomal Δ3,Δ2-enoyl-CoA isomerase complexed with acyl-CoA substrate analogues: the importance of hydrogen-bond networks for the reactivity of the catalytic base and the oxyanion hole (PMID:26527136); Human Δ3 ,Δ2 -enoyl-CoA isomerase, type 2: a structural enzymology study on the catalytic role of its ACBP domain and helix-10 (PMID:25515061)

Catalytic residues:
- Ala70 (Ala70 in PDB 1pjh chain A, CATH 3.90.226.10), main-N: electrostatic stabiliser
- Glu158 (Glu158 in PDB 1pjh chain A, CATH 3.90.226.10): proton acceptor, proton donor
- Leu126 (Leu126 in PDB 1pjh chain A, CATH 3.90.226.10), main-N: electrostatic stabiliser
- Asn101 (Asn101 in PDB 1pjh chain A, CATH 3.90.226.10): electrostatic stabiliser, modifies pKa
